One subsystem of iEC1344_C, a genome-scale metabolic model of Escherichia coli C: 1 reaction and 2 genes.
The model file names no subsystems; reactions are grouped by the subsystem or pathway that their identifiers have in BiGG, VMH, KEGG or MetaCyc, so a group may be only a fragment of its pathway.

- Acrylamide + H2O => Acrylic acid + Ammonium in the cytosol. R311-RXN (EC 3.5.1.4), encoded by locus_2820 or locus_175.

Subsystem: Styrene degradation